EC 3.1.3.26: 4-phytase (BRENDA) (part 4 of 14)

Substrates and products (continued):
- myo-inositol hexakisphosphate + H2O -> L-myo-inositol 1,2,3,4,5-pentakisphosphate + myo-inositol 1,2,3,4,6-pentakisphosphate + myo-inositol 1,3,4,5,6-pentakisphosphate + myo-inositol 2-phosphate + D-myo-inositol 1,2-bisphosphate + L-myo-inositol 1,2-bis phosphate + L-myo-inositol 1,2,3,4-tetrakisphosphate + phosphate; Triticum aestivum [Lim 1973]
- myo-inositol hexakisphosphate + H2O -> myo-inositol pentakisphosphate + phosphate; Gallus gallus, Phaseolus vulgaris, Vigna radiata var. radiata, Homo sapiens, Rattus norvegicus, Bos taurus, Triticum aestivum, Hordeum vulgare, Glycine max, Oryza sativa, Prunus armeniaca, Zea mays, Secale cereale, Avena sativa, Escherichia coli, Brassica sp., Cicer arietinum, Arachis hypogaea, Cucurbita maxima, Vicia faba, Brassica napus, Lilium longiflorum, Typha latifolia, Brassica rapa subsp. oleifera, Cavia porcellus, Oryctolagus cuniculus, Mesocricetus auratus, Aspergillus fumigatus, Aspergillus ficuum, Aspergillus niger, Aspergillus niger NRRL 3135, Peniophora lycii, Citrobacter amalonaticus, Citrobacter amalonaticus CGMCC 1696, Aspergillus niger MTCC F0101, Bifidobacterium animalis, Bifidobacterium animalis B33, Selenomonas lacticifex [Nayini 1986, Hubel 1996, Greiner 1998, Greiner 1999, Greiner 1993, Houde 1990, Lim 1973, Gabard 1986, Gibson 1988, Goel 1979a, Goel 1979b, Sutardy; Buckle 1986, Eskin 1987, Kim 1987, Scott 1986, Hara 1985, Lolas 1977, Lim 1971, Yoshida 1975, Mandal 1972, Lin 1987, Mahajan 1997, Laboure 1993, Baldi 1988, Iqbal 1994]
- myo-inositol hexakisphosphate + H2O -> myo-inositol pentakisphosphate + phosphate; further papers [Yang 1991, Bitar 1972, Ramakrishnan 1979, Cooper 1983, Ullah 2000, Kim 2006, Weaver 2007, Liebert 2007, Hoiberg-Nielsen 2006, Cowieson 2007, Elkhalil 2007, Luo 2007, Vats 2006, Oh 2007, Brinch-Pedersen 2006, Bohn 2007, Augspurger 2007, Pontoppidan 2007, Nakashima 2007, Dionisio 2007, Martinez-Amezcua 2006, Greiner 2007b]
- myo-inositol hexakisphosphate + H2O -> myo-inositol pentakisphosphate + phosphate (The enzyme may be a 3-phytase, EC 3.1.3.8, or a 4-phytase (synonym 6-phytase, EC 3.1.3.26). The product of the hydrolysis of myo-inositol hexakisphosphate to 1D-myo-inositol 1,2,4,5,6-pentakisphosphate (3-phytase) or 1D-myo-inositol 1,2,3,5,6-pentakisphosphate (4-phytase) (i.e. 1L-myo-inositol 1,2,3,4,5-pentakisphosphate if 1L numbering is applied) has not been analyzed. The reaction was monitored by analyzing the released phosphate.); Yersinia intermedia, Yersinia intermedia H-27 [Huang 2006]
- myo-inositol hexakisphosphate + H2O -> myo-inositol pentakisphosphate + phosphate (the other isomers of inositol hexaphosphate are hydrolyzed at lower rate in decreasing order: myo-inositol hexakisphosphate, neo-inositol hexakisphosphate, scyllo inositol hexakisphosphate : D-chiro inositol hexakisphosphate, L-chiro inositol hexakisphosphate); Vigna radiata var. radiata [Maiti 1979]
- myo-inositol hexakisphosphate + H2O -> myo-inositol pentakisphosphate + phosphate (the phosphate from position 6 is liberated first, followed by the phosphate at positions 5 and 4, or 1 and 3); Vigna radiata var. radiata [Maiti 1974]
- myo-inositol trikisphosphate + H2O -> ?; Vigna radiata var. radiata, Zea mays [Mandal 1972, Laboure 1993]
- myo-inositol-1,2,3,4,5 pentakisphosphate + H2O -> ? (12% of the activity with myo-inositol 1,2,3,4,5,6-hexakisphosphate); Lilium longiflorum [Baldi 1988]
- myo-inositol-1,2,3,4,6 pentakisphosphate + H2O -> ? (22% of the activity with myo-inositol 1,2,3,4,5,6-hexakisphosphate); Lilium longiflorum [Baldi 1988]
- myo-inositol-1,2,4,5,6 pentakisphosphate + H2O -> ? (16% of the activity with myo-inositol 1,2,3,4,5,6-hexakisphosphate); Lilium longiflorum [Baldi 1988]
- myo-inositol-1,3,4,5,6 pentakisphosphate + H2O -> ? (27% of the activity with myo-inositol 1,2,3,4,5,6-hexakisphosphate); Lilium longiflorum [Baldi 1988]
- myo-inositol-5-phosphate + H2O -> inositol + phosphate (18% of the activity with myo-inositol hexakisphosphate); Vigna radiata var. radiata [Maiti 1979]
- NADP+ + H2O -> NAD+ + phosphate; Secale cereale, Avena sativa [Greiner 1998, Greiner 1999]
- O-phospho-L-Ser + H2O -> Ser + phosphate; Secale cereale, Avena sativa [Greiner 1998, Greiner 1999]
- O-phospho-L-serine + H2O -> L-serine + phosphate; Lupinus albus [Greiner 2002]
- p-nitrophenyl phosphate + H2O -> p-nitrophenol + phosphate; Secale cereale, Avena sativa, Escherichia coli, Brassica sp., Glycine max, Zea mays, Aspergillus niger, Triticum aestivum [Greiner 1998, Greiner 1999, Greiner 1993, Houde 1990, Gibson 1988, Laboure 1993, Hegeman 2001, Kim 2006, Bohn 2007]
- p-nitrophenyl phosphate + H2O -> p-nitrophenol + phosphate (6% of the activity with myo-inositol hexakisphosphate); Typha latifolia [Hara 1985]
- p-nitrophenyl phosphate + H2O -> p-nitrophenol + phosphate (little activity for p-nitrophenyl phosphate above pH 4.0); Aspergillus niger, Aspergillus niger NRRL 3135 [Weaver 2007]
- phenyl phosphate + H2O -> phenol + phosphate; Brassica sp., Glycine max [Houde 1990, Gibson 1988]
- phenyl phosphate + H2O -> phenol + phosphate (61.7fold higher activity than with myo-inositol hexakisphosphate); Phaseolus vulgaris [Lolas 1977]
- phenyl phosphate + H2O -> phenol + phosphate (84% of the activity with myo-inositol hexakisphosphate); Aspergillus niger [Casey 2003]
- phenyl phosphate + H2O -> phenol + phosphate (89.2% of the activity with myo-inositol hexakisphosphate); Rhizopus microsporus var. oligosporus [Casey 2004]
- phenyl phosphate -> phenol + phosphate; Aspergillus fumigatus [Tomschy 2002, Tomschy 2000b]
- phosphoenol pyruvate + H2O -> ?; Thermothelomyces heterothallicus [Singh 2008]
- phosphoenolpyruvate + H2O -> pyruvate + phosphate; Aspergillus fumigatus, Aspergillus niger [Tomschy 2002, Tomschy 2000b, Kim 2006]
- polyphosphate + H2O -> ?; Glycine max [Hegeman 2001]
- pyridoxal phosphate + H2O -> pyridoxal + phosphate; Secale cereale, Avena sativa, Vigna radiata var. radiata, Lupinus albus [Greiner 1998, Greiner 1999, Mandal 1972, Greiner 2002]
- tetrasodium diphosphate + H2O -> ? (6% of the activity with myo-inositol hexakisphosphate); Citrobacter braakii, Citrobacter braakii YH-15 [Kim 2003]

Metals and ions:
- Ca2+, Ag+, Mg2+, Co2+, Zn2+, and Ni2+ have poor effects at 1-5 mM; Loigolactobacillus coryniformis [Demir 2018]
- no effect is observed after addition of 200 mM Fe2+ or Fe3+; Aspergillus niger [Casey 2003]
- not affected at concentrations up to 10 mM by: Cd2+, Ca2+, K+, Mg2+, Mn2+, Ni2+ and Na+; Citrobacter braakii [Kim 2003]
- not influenced by K+, Co2+, Cr3+, Cu2+, Mg2+, Mn2+, Ag+, and Ca2+; Yersinia intermedia [Huang 2006]
- phytase LP11, LP12 and LP2 are not metalloenzymes; Lupinus albus [Greiner 2002]
- poor effect by Mg2+ and Sr2+ at 1 mM; Burkholderia sp. a13(2014) [Graminho 2015]
- Ba2+ (53% activation at 1 mM, 46% activation at 20 mM. The enzyme may be a 3-phytase, EC 3.1.3.8, or a 6-phytase, EC 3.1.3.26. The product of the hydrolysis of myo-inositol hexakisphosphate i.e. myo-inositol 1,2,3,4,5-pentakisphosphate or myo-inositol 1,3,4,5,6-pentakisphosphate has not been identified); Aspergillus niger [Vats 2005]
- Ca2+ (1 mM, stimulates 40% over control); Hordeum vulgare [Gibson 1988]
- Ca2+ (1 mM, stimulation); Zea mays [Hubel 1996]
- Ca2+ (2 mM, pH 8 phytase, more than 300% activation at concentrations equimolar to the substrate, pH 8); Lilium longiflorum [Scott 1986]
- Ca2+ (2 mM, stimulates 35% over the control); Zea mays [Laboure 1993]
- Ca2+ (45% activation at 1 mM. The enzyme may be a 3-phytase, EC 3.1.3.8, or a 6-phytase, EC 3.1.3.26. The product of the hydrolysis of myo-inositol hexakisphosphate i.e. myo-inositol 1,2,3,4,5-pentakisphosphate or myo-inositol 1,3,4,5,6-pentakisphosphate has not been identified); Aspergillus niger [Vats 2005]
- Ca2+ (about 10% activation at 1 mM); Burkholderia sp. a13(2014) [Graminho 2015]
- Ca2+ (activates); Enterobacter sp. ACSS, Rhodotorula mucilaginosa, Shigella sp. CD2 [Chanderman 2016, Yu 2015, Pal Roy 2016]
- Ca2+ (activates at 20 mM by 17%); Priestia aryabhattai [Pal Roy 2017]
- Ca2+ (enhances thermal stablity and shows an impact on pH-optimum and temperature optimum); Bacillus sp. (in: Bacteria) [Fu 2008]
- Ca2+ (enzyme is Ca2+-dependent, drastically improves thermal stability of the enzyme); Bacillus subtilis [Farhat 2008]
- Ca2+ (extends the pH range to 8.0); Aspergillus niger [Ullah 2008a]
- Ca2+ (inhibits at higher concentration); Typha latifolia [Hara 1985]
- Ca2+ (is found essential for both refolding and activity of the enzyme); Bacillus sp. (in: Bacteria) [Rao 2008]
- Ca2+ (little enhancement of activity at 1 mM); Citrobacter amalonaticus [Luo 2007]
- Ca2+ (rapid equilibrium ordered mechanism in which binding of ca2+ to the active site is necessary for the essential activation of the enzyme. Ca2+ turns out to be also required for the substrate because the enzyme is only able to hydrolyze the calcium-phytate complex. 4 mol of Ca2+ bind to 1 mol of phytate); Bacillus amyloliquefaciens [Oh 2001]
- Ca2+ (slightly enhances activity); Pectobacterium wasabiae [Shao 2008]
- Ca2+ (stimulatory effect); Aspergillus japonicus, Aspergillus niger [Promdonkoy 2009]
- Ca2+ (the crystal structure of the enzyme in complex with inorganic phosphate reveals that two phosphates and four calcium ions are tightly bound at the active site); Bacillus subtilis [Shin 2001]
- Cd2+ (200 mM, activation to 156% of control); Aspergillus niger [Casey 2003]
- Cd2+ (activates); Rhizopus microsporus var. oligosporus [Casey 2004]
- Co2+ (0.1 mM, activation); Brassica sp. [Houde 1990]
- Co2+ (1 mM, 35% increase in activity); Phaseolus vulgaris [Lolas 1977]
- Co2+ (35% activation at 1 mM. The enzyme may be a 3-phytase, EC 3.1.3.8, or a 6-phytase, EC 3.1.3.26. The product of the hydrolysis of myo-inositol hexakisphosphate i.e. myo-inositol 1,2,3,4,5-pentakisphosphate or myo-inositol 1,3,4,5,6-pentakisphosphate has not been identified); Aspergillus niger [Vats 2005]
- Co2+ (activates); Brassica rapa subsp. oleifera [Mahajan 1997]
- Co2+ (little enhancement of activity at 1 mM); Citrobacter amalonaticus [Luo 2007]
- Cu2+ (200 mM, activation to 160% of control); Aspergillus niger [Casey 2003]
- Cu2+ (inhibitory effect); Aspergillus japonicus, Aspergillus niger [Promdonkoy 2009]
- Cu2+ (slight activation at 5 mM); Loigolactobacillus coryniformis [Demir 2018]
- EDTA (slightly enhances activity); Pectobacterium wasabiae [Shao 2008]
- Fe2+ (13% activation at 1 mM. The enzyme may be a 3-phytase, EC 3.1.3.8, or a 6-phytase, EC 3.1.3.26. The product of the hydrolysis of myo-inositol hexakisphosphate i.e. myo-inositol 1,2,3,4,5-pentakisphosphate or myo-inositol 1,3,4,5,6-pentakisphosphate has not been identified); Aspergillus niger [Vats 2005]
- Fe2+ (activates); Rhodotorula mucilaginosa [Yu 2015]
- Fe2+ (stimulatory effect); Aspergillus japonicus, Aspergillus niger [Promdonkoy 2009]
- Fe3+ (activates); Rhodotorula mucilaginosa [Yu 2015]
- Hg2+ (13% activation at 1 mM. The enzyme may be a 3-phytase, EC 3.1.3.8, or a 6-phytase, EC 3.1.3.26. The product of the hydrolysis of myo-inositol hexakisphosphate i.e. myo-inositol 1,2,3,4,5-pentakisphosphate or myo-inositol 1,3,4,5,6-pentakisphosphate has not been identified); Aspergillus niger [Vats 2005]
- Hg2+ (200 mM, activation to 158% of control); Aspergillus niger [Casey 2003]
- Hg2+ (activates); Rhizopus microsporus var. oligosporus [Casey 2004]
- K+ (40% activation at 1 mM. The enzyme may be a 3-phytase, EC 3.1.3.8, or a 6-phytase, EC 3.1.3.26. The product of the hydrolysis of myo-inositol hexakisphosphate i.e. myo-inositol 1,2,3,4,5-pentakisphosphate or myo-inositol 1,3,4,5,6-pentakisphosphate has not been identified); Aspergillus niger [Vats 2005]
- K+ (activates); Rhodotorula mucilaginosa [Yu 2015]
- K+ (slight activation); uncultured bacterium [Tan 2016]
- K+ (slight activation at 1 mM); Burkholderia sp. a13(2014) [Graminho 2015]
- Li+ (slight activation at 1 mM); Burkholderia sp. a13(2014) [Graminho 2015]
- Mg2+ (0.2-5 mM, slight stimulation); Glycine max [Gibson 1988]
- Mg2+ (1 mM, stimulation); Zea mays [Hubel 1996]
- Mg2+ (200 mM, activation to 154% of control); Aspergillus niger [Casey 2003]
- Mg2+ (activates); Rhizopus microsporus var. oligosporus, Enterobacter sp. ACSS, Rhodotorula mucilaginosa, Shigella sp. CD2 [Casey 2004, Chanderman 2016, Yu 2015, Pal Roy 2016]
- Mg2+ (activates at 20 mM by 32%); Priestia aryabhattai [Pal Roy 2017]
- Mg2+ (little enhancement of activity at 1 mM); Citrobacter amalonaticus [Luo 2007]
- Mg2+ (required); Rattus norvegicus [Yang 1991]
- Mg2+ (slight activation); uncultured bacterium [Tan 2016]
- Mg2+ (slightly enhances activity); Pectobacterium wasabiae [Shao 2008]
- Mg2+ (stimulatory effect); Aspergillus japonicus, Aspergillus niger [Promdonkoy 2009]
- Mn2+ (200 mM, activation to 147.8% of control); Aspergillus niger [Casey 2003]
- Mn2+ (activates); Glycine max, Brassica rapa subsp. oleifera, Enterobacter sp. ACSS, Shigella sp. CD2 [Gibson 1988, Mahajan 1997, Chanderman 2016, Pal Roy 2016]
- Mn2+ (little enhancement of activity at 1 mM); Citrobacter amalonaticus [Luo 2007]
- Mn2+ (slight activation at 1 mM); Burkholderia sp. a13(2014) [Graminho 2015]
- Mn2+ (stimulatory effect); Aspergillus japonicus, Aspergillus niger [Promdonkoy 2009]
- Na+ (a high concentration of sodium chloride affects the activity of fungal phytase in the pH 3-4 range); Aspergillus niger [Ullah 2008a]
- Na+ (a high concentration of sodium chloride shifts the pH optimum to 2.0 from 5.5); Escherichia coli [Ullah 2008a]
- Na+ (activates); Rhodotorula mucilaginosa [Yu 2015]
- Na+ (slight activation); uncultured bacterium [Tan 2016]
- Na+ (slightly enhances activity); Pectobacterium wasabiae [Shao 2008]
- Ni2+ (stimulatory effect); Aspergillus japonicus, Aspergillus niger [Promdonkoy 2009]
- Sr2+ (2 mM, pH 8 phytase, about 250% activation at pH 8); Lilium longiflorum [Scott 1986]
- Sr2+ (activates); Lilium longiflorum [Scott 1986]
- Sr2+ (stimulatory effect); Aspergillus japonicus, Aspergillus niger [Promdonkoy 2009]
- Zn2+ (13% activation at 1 mM. The enzyme may be a 3-phytase, EC 3.1.3.8, or a 6-phytase, EC 3.1.3.26. The product of the hydrolysis of myo-inositol hexakisphosphate i.e. myo-inositol 1,2,3,4,5-pentakisphosphate or myo-inositol 1,3,4,5,6-pentakisphosphate has not been identified); Aspergillus niger [Vats 2005]
- Zn2+ (200 mM, activation to 142.7% of control); Aspergillus niger [Casey 2003]
- Zn2+ (activates); Rhizopus microsporus var. oligosporus [Casey 2004]
- Zn2+ (activity rises by about 40% as the Zn2+ concentration, rises from 0.02 mM to 0.08 mM. Maximal increase in activity in 0.05 mM Zn2+); Homo sapiens [Bitar 1972]
- Zn2+ (inhibitory effect); Aspergillus japonicus, Aspergillus niger [Promdonkoy 2009]

Activators (+):
- no effect by PMSF at 1 mM; Burkholderia sp. a13(2014) [Graminho 2015]
- not influenced by 1 mM EDTA; Yersinia intermedia [Huang 2006]
- the strain shows increased phytase activity in a culture medium with 40 g/l sucrose, KH2P04 providing 5 mg/l phosphorus, and cultivation temperature of 24°C; Papiliotrema laurentii [Pavlova 2008]
- 2-mercaptoethanol; Burkholderia sp. a13(2014) [Graminho 2015]
- 2-mercaptoethanol (0.1 mM, 59% activation. The enzyme may be a 3-phytase, EC 3.1.3.8, or a 6-phytase, EC 3.1.3.26. The product of the hydrolysis of myo-inositol hexakisphosphate i.e. myo-inositol 1,2,3,4,5-pentakisphosphate or myo-inositol 1,3,4,5,6-pentakisphosphate has not been identified); Aspergillus niger [Vats 2005]
- cetyl trimethyl ammonium bromide (1%, 80% activation. The enzyme may be a 3-phytase, EC 3.1.3.8, or a 6-phytase, EC 3.1.3.26. The product of the hydrolysis of myo-inositol hexakisphosphate i.e. myo-inositol 1,2,3,4,5-pentakisphosphate or myo-inositol 1,3,4,5,6-pentakisphosphate has not been identified); Aspergillus niger [Vats 2005]
- citrate (0.1 mM, 45% activation.The enzyme may be a 3-phytase, EC 3.1.3.8, or a 6-phytase, EC 3.1.3.26. The product of the hydrolysis of myo-inositol hexakisphosphate i.e. myo-inositol 1,2,3,4,5-pentakisphosphate or myo-inositol 1,3,4,5,6-pentakisphosphate has not been identified); Aspergillus niger [Vats 2005]
- citrate (slight activation); Escherichia coli [Greiner 1993]
- dithiothreitol; Burkholderia sp. a13(2014) [Graminho 2015]
- EDTA; Rhodotorula mucilaginosa, Burkholderia sp. a13(2014) [Yu 2015, Graminho 2015]
- EDTA (0.1 mM, 54% activation. The enzyme may be a 3-phytase, EC 3.1.3.8, or a 6-phytase, EC 3.1.3.26. The product of the hydrolysis of myo-inositol hexakisphosphate i.e. myo-inositol 1,2,3,4,5-pentakisphosphate or myo-inositol 1,3,4,5,6-pentakisphosphate has not been identified); Aspergillus niger [Vats 2005]
- EDTA (promotes activity); Brassica rapa subsp. oleifera [Mahajan 1997]
- EDTA (slight activation); Penicillium oxalicum [Lee 2015]
- EDTA (strong activation); Prevotella ruminicola [Mootapally 2016]
- EGTA; Rhodotorula mucilaginosa, Burkholderia sp. a13(2014) [Yu 2015, Graminho 2015]
- F- (200 mM, activation to 160.7% of control); Aspergillus niger [Casey 2003]
- F- (activates); Rhizopus microsporus var. oligosporus [Casey 2004]
- iodoacetic acid (0.1 mM, 28% activation. The enzyme may be a 3-phytase, EC 3.1.3.8, or a 6-phytase, EC 3.1.3.26. The product of the hydrolysis of myo-inositol hexakisphosphate i.e. myo-inositol 1,2,3,4,5-pentakisphosphate or myo-inositol 1,3,4,5,6-pentakisphosphate has not been identified); Aspergillus niger [Vats 2005]
- L-Tartaric acid (0.1 mM, 34% activation. The enzyme may be a 3-phytase, EC 3.1.3.8, or a 6-phytase, EC 3.1.3.26. The product of the hydrolysis of myo-inositol hexakisphosphate i.e. myo-inositol 1,2,3,4,5-pentakisphosphate or myo-inositol 1,3,4,5,6-pentakisphosphate has not been identified); Aspergillus niger [Vats 2005]
- lysolecithin (activates); Triticum aestivum [Lim 1971]
- oxalate (0.1 mM, 52% activation. The enzyme may be a 3-phytase, EC 3.1.3.8, or a 6-phytase, EC 3.1.3.26. The product of the hydrolysis of myo-inositol hexakisphosphate i.e. myo-inositol 1,2,3,4,5-pentakisphosphate or myo-inositol 1,3,4,5,6-pentakisphosphate has not been identified); Aspergillus niger [Vats 2005]
- p-hydroxymercuribenzoate (0.1 mM, 22% activation. The enzyme may be a 3-phytase, EC 3.1.3.8, or a 6-phytase, EC 3.1.3.26. The product of the hydrolysis of myo-inositol hexakisphosphate i.e. myo-inositol 1,2,3,4,5-pentakisphosphate or myo-inositol 1,3,4,5,6-pentakisphosphate has not been identified); Aspergillus niger [Vats 2005]
- Phosphomycin (0.1 mM, 37% activation. The enzyme may be a 3-phytase, EC 3.1.3.8, or a 6-phytase, EC 3.1.3.26. The product of the hydrolysis of myo-inositol hexakisphosphate i.e. myo-inositol 1,2,3,4,5-pentakisphosphate or myo-inositol 1,3,4,5,6-pentakisphosphate has not been identified); Aspergillus niger [Vats 2005]
- PMSF (0.1 mM, 63% activation. The enzyme may be a 3-phytase, EC 3.1.3.8, or a 6-phytase, EC 3.1.3.26. The product of the hydrolysis of myo-inositol hexakisphosphate i.e. myo-inositol 1,2,3,4,5-pentakisphosphate or myo-inositol 1,3,4,5,6-pentakisphosphate has not been identified); Aspergillus niger [Vats 2005]
- sn-glycero-3-phosphocholine (activates below 0.03 mM); Vigna radiata var. radiata [Maiti 1974]
- Sodium azide (0.1 mM, 37% activation. The enzyme may be a 3-phytase, EC 3.1.3.8, or a 6-phytase, EC 3.1.3.26. The product of the hydrolysis of myo-inositol hexakisphosphate i.e. myo-inositol 1,2,3,4,5-pentakisphosphate or myo-inositol 1,3,4,5,6-pentakisphosphate has not been identified); Aspergillus niger [Vats 2005]
- Triton X-100 (5%, 75% activation. The enzyme may be a 3-phytase, EC 3.1.3.8, or a 6-phytase, EC 3.1.3.26. The product of the hydrolysis of myo-inositol hexakisphosphate i.e. myo-inositol 1,2,3,4,5-pentakisphosphate or myo-inositol 1,3,4,5,6-pentakisphosphate has not been identified); Aspergillus niger [Vats 2005]
- Triton X-100 (enhances activity); Citrobacter braakii [Kim 2003]
- Tween 80 (0.1% v/v, activates up to 167% for PI fraction and 137% for PII fraction); Hordeum vulgare [Sung 2005]
- Tween-20 (1%, 80% activation. The enzyme may be a 3-phytase, EC 3.1.3.8, or a 6-phytase, EC 3.1.3.26. The product of the hydrolysis of myo-inositol hexakisphosphate i.e. myo-inositol 1,2,3,4,5-pentakisphosphate or myo-inositol 1,3,4,5,6-pentakisphosphate has not been identified); Aspergillus niger [Vats 2005]
- Tween-80 (1%, 77% activation. The enzyme may be a 3-phytase, EC 3.1.3.8, or a 6-phytase, EC 3.1.3.26. The product of the hydrolysis of myo-inositol hexakisphosphate i.e. myo-inositol 1,2,3,4,5-pentakisphosphate or myo-inositol 1,3,4,5,6-pentakisphosphate has not been identified); Aspergillus niger [Vats 2005]
- Zn2+ (122% of initial activity); Cyberlindnera fabianii [Watanabe 2009]

References:
[Nayini 1986] Nayini, N.R.; Markakis, P. Phytic acid (1986), Phytic Acid, Chemistry and Applications (Graf, E. , ed. ), , 101-118.
[Maiti 1974] Maiti, I.B.; Majumder, A.L.; Biswas, B.B. Purification and mode of action of phytase from Phaseolus aureus (1974), Phytochemistry, 13, 1047-1051.
[Hubel 1996] Hubel, F.; Beck, E. Maize root phytase. Purification, characterization, and localization of enzyme activity and its putative substrate (1996), Plant Physiol., 112, 1429-1436.
[Greiner 1998] Greiner, R.; Konietzny, U.; Jany, K.D. Purification and properties of a phytase from rye (1998), J. Food Biochem., 22, 143-161.
[Greiner 1999] Greiner, R.; Alminger, M.L. Purification and characterization of a phytate-degrading enzyme from germinated oat (Avena sativa) (1999), J. Sci. Food Agric., 79, 1453-1460.
[Greiner 1993] Greiner, R.; Konietzny, U.; Jany, K.D. Purification and characterization of two phytases from Escherichia coli (1993), Arch. Biochem. Biophys., 303, 107-113.
[Houde 1990] Houde, R.L.; Alli, I.; Kermasha, S. Purification and characterization of Canola seed (Brassica sp.) phytase (1990), J. Food Biochem., 14, 331-351.
[Lim 1973] Lim, P.E.; Tate, M.E. The phytases. II. Properties of phytase fractions F1 and F2 from wheat bran and the myo-inositol phosphates produced by fraction F2 (1973), Biochim. Biophys. Acta, 302, 316-328.
[Gabard 1986] Gabard, K.A.; Jones, R.L. Localization of phytase and acid phosphatase isoenzymes in aleurone layers of barley (1986), Physiol. Plant., 67, 182-192.
[Gibson 1988] Gibson, D.M.; Ullah, A.H.J. Purification and characterization of phytase from cotyledons of germinating soybean seeds (1988), Arch. Biochem. Biophys., 260, 503-513.
[Goel 1979a] Goel, M.; Sharma, C.B. Inhibition of plant phytases by phloroglucinol (1979), Phytochemistry, 18, 939-942.
[Goel 1979b] Goel, M.; Sharma, C.B. Multiple forms of phytases in germinating cotyledons of Cucurbita maxima (1979), Phytochemistry, 18, 1939-1942.
[Sutardy; Buckle 1986] Sutardy; Buckle, K.A. The characteristics of soybean phytase (1986), J. Food Biochem., 10, 197-216.
[Eskin 1987] Eskin, N.A.M.; Johnson, S. Isolation and partial purification of phytase from Vicia faba minor (1987), Food Chem., 26, 149-155.
[Kim 1987] Kim, H.; Eskin, N.A.M. Canola phytase: Isolation and characterization (1987), J. Food Sci., 52, 1353-1354.
[Scott 1986] Scott, J.J.; Loewus, F.A. A calcium-activated phytase from pollen of Lilium longiflorum (1986), Plant Physiol., 82, 333-335.
[Hara 1985] Hara, A.; Ebina, S.; Kondo, A.; Funaguma, T. A new type of phytase from pollen of Typha latifolia L. (1985), Agric. Biol. Chem., 49, 3539-3544.
[Lolas 1977] Lolas, G.M.; Markakis, P. The phytase of navy beans (Phaseolus aureus) (1977), J. Food Sci., 42, 1094-1097.
[Lim 1971] Lim, P.E.; Tate, M.E. The phytases. I. Lysolecithin-activated phytase from wheat bran (1971), Biochim. Biophys. Acta, 250, 155-164.
[Yoshida 1975] Yoshida, T.; Tanaka, K.; Kasai, Z. Phytase activity associated with isolated aleurone particles of rice grains (1975), Agric. Biol. Chem., 39, 289-290.
[Mandal 1972] Mandal, N.C.; Burman, S.; Biswas, B.B. Isolation, purification and characterization of phytase from germinating mung beans (1972), Phytochemistry, 11, 495-502.
[Maiti 1979] Maiti, I.B.; Biswas, B.B. Further characterization of phytase from Phaseolus aureus (1979), Phytochemistry, 18, 316-318.
[Lin 1987] Lin, J.J.; Dickinson, D.B.; Ho, T.H.D. Phytic acid metabolism in lily (Lilium longiflorum Thunb.) (1987), Plant Physiol., 83, 408-413.
[Mahajan 1997] Mahajan, A.; Dua, S. Nonchemical approach for reducing antinutritional factors in rapeseed (Brassica campestris var. Toria) and characterization of enzyme phytase (1997), J. Agric. Food Chem., 45, 2504-2508.
[Laboure 1993] Laboure, A.M.; Gagnon, J.; Lescure, A.M. Purification and characterization of a phytase (myo-inositol-hexakisphosphate phosphohydrolase) accumulated in maize (Zea mays) seedlings during germination (1993), Biochem. J., 295, 413-419.
[Baldi 1988] Baldi, B.G.; Scott, J.J.; Everard, J.D.; Loewus, F.A. Localization of constitutive phytases in lily pollen and properties of the pH 8 form (1988), Plant Sci., 56, 137-147.
[Iqbal 1994] Iqbal, T.H.; Lewis, K.O.; Cooper, B.T. Phytase activity in the human and rat small intestine (1994), Gut, 35, 1233-1236.
[Yang 1991] Yang, W.J.; Matsuda, Y.; Sano, S.I.; Masutani, H.; Nakagawa, H. Purification and characterization of phytase from rat intestinal mucosa (1991), Biochim. Biophys. Acta, 1075, 75-82.
[Bitar 1972] Bitar, K.; Reinhold, J.G. Phytase and alkaline phosphatase activities in intestinal mucosae of rat, chicken, calf, and man (1972), Biochim. Biophys. Acta, 268, 442-452.
[Ramakrishnan 1979] Ramakrishnan, C.V.; Bhandari, S.D. Differential developmental pattern of acid and alkaline phytase and phosphatase activities in rat intestine (1979), Experientia, 35, 994-995.
[Cooper 1983] Cooper, J.R.; Gowing, H.S. Mammalian small intestinal phytase (EC 3.1.3.8) (1983), Br. J. Nutr., 50, 673-678.
[Tomschy 2002] Tomschy, A.; Brugger, R.; Lehmann, M.; Svendsen, A.; Vogel, K.; Kostrewa, D.; Lassen, S.F.; Burger, D.; Kronenberger, A.; van Loon, A.P.; Pasamontes, L.; Wyss, M. Engineering of phytase for improved activity at low pH (2002), Appl. Environ. Microbiol., 68, 1907-1913.
[Ullah 2000] Ullah, A.H.; Sethumadhavan, K.; Lei, X.G.; Mullaney, E.J. Biochemical characterization of cloned Aspergillus fumigatus phytase (phyA) (2000), Biochem. Biophys. Res. Commun., 275, 279-285.
[Oh 2001] Oh, B.C.; Chang, B.S.; Park, K.H.; Ha, N.C.; Kim, H.K.; Oh, B.H.; Oh, T.K. Calcium-dependent catalytic activity of a novel phytase from Bacillus amyloliquefaciens DS11 (2001), Biochemistry, 40, 9669-9676.
[Casey 2003] Casey, A.; Walsh, G. Purification and characterization of extracellular phytase from Aspergillus niger ATCC 9142 (2003), Bioresour. Technol., 86, 183-188.
[Kim 2003] Kim, H.W.; Kim, Y.O.; Lee, J.H.; Kim, K.K.; Kim, Y.J. Isolation and characterization of a phytase with improved properties from Citrobacter braakii (2003), Biotechnol. Lett., 25, 1231-1234.
[Greiner 2002] Greiner, R. Purification and characterization of three phytases from germinated lupine seeds (Lupinus albus var. amiga) (2002), J. Agric. Food Chem., 50, 6858-6864.
[Casey 2004] Casey, A.; Walsh, G. Identification and characterization of a phytase of potential commercial interest (2004), J. Biotechnol., 110, 313-322.
[Hegeman 2001] Hegeman, C.E.; Grabau, E.A. A novel phytase with sequence similarity to purple acid phosphatases is expressed in cotyledons of germinating soybean seedlings (2001), Plant Physiol., 126, 1598-1608.
[Tomschy 2000b] Tomschy, A.; Tessier, M.; Wyss, M.; Brugger, R.; Broger, C.; Schnoebelen, L.; van Loon, A.P.; Pasamontes, L. Optimization of the catalytic properties of Aspergillus fumigatus phytase based on the three-dimensional structure (2000), Protein Sci., 9, 1304-1311.
[Shin 2001] Shin, S.; Ha, N.C.; Oh, B.C.; Oh, T.K.; Oh, B.H. Enzyme mechanism and catalytic property of beta propeller phytase (2001), Structure, 9, 851-858.
[Sung 2005] Sung, H.G.; Shin, H.T.; Ha, J.K.; Lai, H.L.; Cheng, K.J.; Lee, J.H. Effect of germination temperature on characteristics of phytase production from barley (2005), Bioresour. Technol., 96, 1297-1303.
[Vats 2005] Vats, P.; Banerjee, U.C. Biochemical characterisation of extracellular phytase (myo-inositol hexakisphosphate phosphohydrolase) from a hyper-producing strain of Aspergillus niger van Teighem (2005), J. Ind. Microbiol. Biotechnol., 32, 141-147.
[Kim 2006] Kim, T.; Mullaney, E.J.; Porres, J.M.; Roneker, K.R.; Crowe, S.; Rice, S.; Ko, T.; Ullah, A.H.; Daly, C.B.; Welch, R.; Lei, X.G. Shifting the pH profile of Aspergillus niger PhyA phytase to match the stomach pH enhances its effectiveness as an animal feed additive (2006), Appl. Environ. Microbiol., 72, 4397-4403.
[Weaver 2007] Weaver, J.D.; Mullaney, E.J.; Lei, X.G. Altering the substrate specificity site of Aspergillus niger PhyB shifts the pH optimum to pH 3.2 (2007), Appl. Microbiol. Biotechnol., 76, 117-122.
[Liebert 2007] Liebert, F.; Portz, L. Different sources of microbial phytase in plant based low phosphorus diets for Nile tilapia Oreochromis niloticus may provide different effects on phytate degradation (2007), Aquaculture, 267, 292-299.
[Huang 2006] Huang, H.; Luo, H.; Yang, P.; Meng, K.; Wang, Y.; Yuan, T.; Bai, Y.; Yao, B. A novel phytase with preferable characteristics from Yersinia intermedia (2006), Biochem. Biophys. Res. Commun., 350, 884-889.
[Hoiberg-Nielsen 2006] Hoiberg-Nielsen, R.; Fuglsang, C.C.; Arleth, L.; Westh, P. Interrelationships of glycosylation and aggregation kinetics for Peniophora lycii phytase (2006), Biochemistry, 45, 5057-5066.
[Cowieson 2007] Cowieson, A.J.; Ravindran, V. Effect of phytic acid and microbial phytase on the flow and amino acid composition of endogenous protein at the terminal ileum of growing broiler chickens (2007), Br. J. Nutr., 98, 745-752.
[Elkhalil 2007] Elkhalil, E.A.; Maenner, K.; Borriss, R.; Simon, O. In vitro and in vivo characteristics of bacterial phytases and their efficacy in broiler chickens (2007), Br. Poult. Sci., 48, 64-70.
[Luo 2007] Luo, H.; Huang, H.; Yang, P.; Wang, Y.; Yuan, T.; Wu, N.; Yao, B.; Fan, Y. A novel phytase appA from Citrobacter amalonaticus CGMCC 1696: gene cloning and overexpression in Pichia pastoris (2007), Curr. Microbiol., 55, 185-192.
[Vats 2006] Vats, P.; Banerjee, U.C. Catalytic characterization of phytase (myo-inositolhexakisphosphate phosphohydrolase) from Aspergillus niger van Teighem: Glycosylation pattern, kinetics and molecular properties (2006), Enzyme Microb. Technol., 39, 596-600.
[Oh 2007] Oh, N.; Lee, B.H. Phytase properties from Bifidobacterium animalis (2007), Food Sci. Biotechnol., 16, 580-583.
[Brinch-Pedersen 2006] Brinch-Pedersen, H.; Hatzack, F.; Stoeger, E.; Arcalis, E.; Pontopidan, K.; Holm, P.B. Heat-stable phytases in transgenic wheat (Triticum aestivum L.): deposition pattern, thermostability, and phytate hydrolysis (2006), J. Agric. Food Chem., 54, 4624-4632.
[Bohn 2007] Bohn, L.; Josefsen, L.; Meyer, A.S.; Rasmussen, S.K. Quantitative analysis of phytate globoids isolated from wheat bran and characterization of their sequential dephosphorylation by wheat phytase (2007), J. Agric. Food Chem., 55, 7547-7552.
[Augspurger 2007] Augspurger, N.R.; Webel, D.M.; Baker, D.H. An Escherichia coli phytase expressed in yeast effectively replaces inorganic phosphorus for finishing pigs and laying hens (2007), J. Anim. Sci., 85, 1192-1198.
[Pontoppidan 2007] Pontoppidan, K.; Pettersson, D.; Sandberg, A. Peniophora lycii phytase is stabile and degrades phytate and solubilises minerals in vitro during simulation of gastrointestinal digestion in the pig (2007), J. Sci. Food Agric., 87, 2700-2708.
[Nakashima 2007] Nakashima, B.A.; McAllister, T.A.; Sharma, R.; Selinger, L.B. Diversity of phytases in the rumen (2007), Microb. Ecol., 53, 82-88.
[Dionisio 2007] Dionisio, G.; Holm, P.B.; Brinch-Pedersen, H. Wheat (Triticum aestivum L.) and barley (Hordeum vulgare L.) multiple inositol polyphosphate phosphatases (MINPPs) are phytases expressed during grain filling and germination (2007), Plant Biotechnol. J., 5, 325-338.
[Martinez-Amezcua 2006] Martinez-Amezcua, C.; Parsons, C.M.; Baker, D.H. Effect of microbial phytase and citric acid on phosphorus bioavailability, apparent metabolizable energy, and amino acid digestibility in distillers dried grains with solubles in chicks (2006), Poult. Sci., 85, 470-475.
[Greiner 2007b] Greiner, R.; Farouk, A.E.; Carlsson, N.G.; Konietzny, U. myo-inositol phosphate isomers generated by the action of a phytase from a Malaysian waste-water bacterium (2007), Protein J., 26, 577-584.
[Fu 2008] Fu, S.; Sun, J.; Qian, L.; Li, Z. Bacillus phytases: present scenario and future perspectives (2008), Appl. Biochem. Biotechnol., 151, 1-8.
[Promdonkoy 2009] Promdonkoy, P.; Tang, K.; Sornlake, W.; Harnpicharnchai, P.; Kobayashi, R.S.; Ruanglek, V.; Upathanpreecha, T.; Vesaratchavest, M.; Eurwilaichitr, L.; Tanapongpipat, S. Expression and characterization of Aspergillus thermostable phytases in Pichia pastoris (2009), FEMS Microbiol. Lett., 290, 18-24.
[Pavlova 2008] Pavlova, K.; Gargova, S.; Hristozova, T.; Tankova, Z. Phytase from antarctic yeast strain Cryptococcus laurentii AL27 (2008), Folia Microbiol. (Praha), 53, 29-34.
[Ullah 2008a] Ullah, A.H.; Sethumadhavan, K.; Mullaney, E.J. Salt effect on the pH profile and kinetic parameters of microbial phytases (2008), J. Agric. Food Chem., 56, 3398-3402.
[Rao 2008] Rao, D.E.; Rao, K.V.; Reddy, V.D. Cloning and expression of Bacillus phytase gene (phy) in Escherichia coli and recovery of active enzyme from the inclusion bodies (2008), J. Appl. Microbiol., 105, 1128-1137.
[Singh 2008] Singh, B.; Satyanarayana, T. Phytase production by Sporotrichum thermophile in a cost-effective cane molasses medium in submerged fermentation and its application in bread (2008), J. Appl. Microbiol., 105, 1858-1865.
[Shao 2008] Shao, N.; Huang, H.; Meng, K.; Luo, H.; Wang, Y.; Yang, P.; Yao, B. Cloning, expression, and characterization of a new phytase from the phytopathogenic bacterium Pectobacterium wasabiae DSMZ 18074 (2008), J. Microbiol. Biotechnol., 18, 1221-1226.
[Farhat 2008] Farhat, A.; Chouayekh, H.; Ben Farhat, M.; Bouchaala, K.; Bejar, S. Gene cloning and characterization of a thermostable phytase from Bacillus subtilis US417 and assessment of its potential as a feed additive in comparison with a commercial enzyme (2008), Mol. Biotechnol., 40, 127-135.
[Watanabe 2009] Watanabe, T.; Ikeda, H.; Masaki, K.; Fujii, T.; Iefuji, H. Cloning and characterization of a novel phytase from wastewater treatment yeast Hansenula fabianii J640 and expression in Pichia pastoris (2009), J. Biosci. Bioeng., 108, 225-230.
[Chanderman 2016] Chanderman, A.; Puri, A.; Permaul, K.; Singh, S. Production, characteristics and applications of phytase from a rhizosphere isolated Enterobacter sp. ACSS (2016), Bioprocess Biosyst. Eng., 39, 1577-1587 .
[Pal Roy 2017] Pal Roy, M.; Datta, S.; Ghosh, S. A novel extracellular low-temperature active phytase from Bacillus aryabhattai RS1 with potential application in plant growth (2017), Biotechnol. Prog., 33, 633-641 .
[Yu 2015] Yu, P.; Wang, X.T.; Liu, J.W. Purification and characterization of a novel cold-adapted phytase from Rhodotorula mucilaginosa strain JMUY14 isolated from Antarctic (2015), J. Basic Microbiol., 55, 1029-1039 .
[Graminho 2015] Graminho, E.R.; Takaya, N.; Nakamura, A.; Hoshino, T. Purification, biochemical characterization, and genetic cloning of the phytase produced by Burkholderia sp. strain a13 (2015), J. Gen. Appl. Microbiol., 61, 15-23 .
[Tan 2016] Tan, H.; Miao, R.; Liu, T.; Cao, X.; Wu, X.; Xie, L.; Huang, Z.; Peng, W.; Gan, B. Enhancing the thermal resistance of a novel acidobacteria-derived phytase by engineering of disulfide bridges (2016), J. Microbiol. Biotechnol., 26, 1717-1722 .
[Mootapally 2016] Mootapally, C.; Nathani, N.; Patel, A.; Jakhesara, S.; Joshi, C. Mining of ruminant microbial phytase (RPHY1) from metagenomic data of Mehsani buffalo breed identification, gene cloning, and characterization (2016), J. Mol. Microbiol. Biotechnol., 26, 252-260 .
[Demir 2018] Demir, Y.; Dikbas, N.; Beydemir, S. Purification and biochemical characterization of phytase enzyme from Lactobacillus coryniformis (MH121153) (2018), Mol. Biotechnol., 60, 783-790 .
[Pal Roy 2016] Pal Roy, M.; Mazumdar, D.; Dutta, S.; Saha, S.P.; Ghosh, S. Cloning and expression of phytase appA gene from Shigella sp. CD2 in Pichia pastoris and comparison of properties with recombinant enzyme expressed in E. coli (2016), PLoS ONE, 11, e0145745 .
[Lee 2015] Lee, S.; Cho, J.; Bok, J.; Kang, S.; Choi, Y.; Lee, P. Characterization, gene cloning, and sequencing of a fungal phytase, PhyA, from Penicillium oxalicum PJ3 (2015), Prep. Biochem. Biotechnol., 45, 336-347 .